Caption: The p38 pathway is activated in response to growth factors (VEGF), cytokines (TNFα) and stress (oxidative stress). Its activation typically involved the activation of the small GTPases Rac1 or Cdc42, upstream of the MAP kinase module MAPKKK (ASK1, TAK1, MEKK3, MLK3), MAPKK (MKK3/6/4) and the MAP kinase p38α/MAP14, herein named p38. Activation of p38 converges on the regulation of nuclear and cytoplasmic substrates described in the text. The cascade Rac, MEKK3, and MKK3 for the activation of p38 MAPK is maintained together and targeted to membranes ruffles by the scaffolding protein OSM (Osmosensing Scaffold for MEKK3). The scaffolded proteins are highlighted in beige. Dephosphorylation of the activation sites by phosphatases (DUSP, MKP1, PP2) or repression of p38 expression by miR-200-3-P, miR-124 and miR-128 contributes to p38 inactivation. On the other hand, miR20a repress the expression of MKK3, which also impairs the activation of p38.
Paper: The p38 pathway, a major pleiotropic cascade that transduces stress and metastatic signals in endothelial cells. Isabelle Corre, et al. Oncotarget. 2017 Aug 15;8(33):55684-55714. PMC5589692, F2
Pathway figure: P38 pathway, a major pleiotropic cascade that transduces stress and metastatic signals in endothelial cells
